Organism: Homo sapiens
General function: Involved in signal transduction
Specific function: Stimulates the dissociation of GDP from the Ras-related RalA and RalB GTPases which allows GTP binding and activation of the GTPases. Interacts and acts as an effector molecule for R-Ras, H-Ras, K-Ras, and Rap
Domains: RA (PF00788), RasGEF (PF00617), RasGEF_N (PF00618)

Associated metabolites:
Guanosine triphosphate

Gene Ontology:
Component: cell part; intracellular
Function: guanyl-nucleotide exchange factor activity; gtpase regulator activity; nucleoside-triphosphatase regulator activity; enzyme regulator activity
Process: signal transduction; regulation of cellular process; regulation of biological process; biological regulation; intracellular signal transduction; small gtpase mediated signal transduction; regulation of cell communication; regulation of signal transduction; regulation of small gtpase mediated signal transduction

References:
PMID 17924679, PMID 15164053, PMID 16959974, PMID 10718198, PMID 9365783, PMID 7972015, PMID 9302994

Protein: Ral guanine nucleotide dissociation stimulator (gene RALGDS, UniProt Q12967, HMDBP08430, locus 9q34.3); also called Ral guanine nucleotide exchange factor, RalGDS, RalGEF